5alphaDihydroprogesterone (made or released through DHRS9)
Organism: Homo sapiens

Receptors in cell-cell communication lists:
1. PGR (Progesterone receptor): listed by CellPhoneDB v5; Signaling by Steroids; ligand-receptor